OR10S1 (olfactory receptor, family 10, subfamily S, member 1)
Signalling relations curated in SPIKE. Organism: Homo sapiens.

- Member of: Olfactory receptors-F10 (family)